# hsa-miR-4435

Organism: Mus musculus
Source: miRTarBase
Content: experimentally tested microRNA to target interactions; genes are those of the organism named

Weak evidence from HITS-CLIP聽, PMID 24038734 (1):
- Unc5b (unc-5 netrin receptor B)
